mino, minotaur (Drosophila melanogaster)
========================================

Lipid-related gene in the LIPID MAPS Proteome Database (LMP008837). Gene ID 43350. UniProt Q9Y137, Q8IMM7, Q8IMM8.

Synonyms: 152088_at; BcDNA:GH07066; CG5508; Dmel\CG5508; GPAT1
Map Location: 98B6-98B6
GO function: glycerol-3-phosphate O-acyltransferase activity (IEA)
GO process: phospholipid biosynthetic process (IEA); piRNA metabolic process (IMP)
GO component: endoplasmic reticulum (IDA); female germline ring canal (IDA); fusome (IDA); mitochondrion (IDA); plasma membrane (IEA)
Domains: Glycerol-3-phosphate O-acyltransferase/Dihydroxyacetone phosphate acyltransferase; Glycerol-3-phosphate acyltransferase, PlsB; Phospholipid/glycerol acyltransferase